# otolin-1
KEGG ortholog K24214
Symbol: OTOL1

Functional classification:
- KEGG Orthology (KO) > Brite Hierarchies > Protein families: signaling and cellular processes > Domain-containing proteins not elsewhere classified
- Domain-containing proteins not elsewhere classified > C1q domain-containing proteins > Adiponectin / short collagen group proteins

Genes in model organisms:
- Homo sapiens (human): OTOL1
- Mus musculus (house mouse): Otol1
- Rattus norvegicus (rat): Otol1
- Danio rerio (zebrafish): otol1a, otol1b

References:
- Murayama E et al. Otolith matrix proteins OMP-1 and Otolin-1 are necessary for normal otolith growth and their correct anchoring onto the sensory maculae. Mech Dev 122:791-803 (2005) PMID:15905077
